# CYP27A1
Type: protein
Organism: Homo sapiens
Identifier: Q02318
Protein name: Sterol 26-hydroxylase, mitochondrial

Curated causal relations that act on it:
- HNF4A (Hepatocyte nuclear factor 4-alpha) increases the expression of CYP27A1 by transcriptional regulation (indirect).
  Evidence (PMID 11867220; Homo sapiens, Hep-G2 cell): Therefore, Sp1, Sp3 and HNF4 co-operate in the expression of the human CYP27 gene in HepG2 cells.
- SP1 (Transcription factor Sp1) increases the expression of CYP27A1 by transcriptional regulation (indirect).
  Evidence (PMID 11867220; Homo sapiens): Therefore, Sp1, Sp3 and HNF4 co-operate in the expression of the human CYP27 gene in HepG2 cells.
- SP3 (Transcription factor Sp3) increases the expression of CYP27A1 by transcriptional regulation (indirect).
  Evidence (PMID 11867220; Homo sapiens): Therefore, Sp1, Sp3 and HNF4 co-operate in the expression of the human CYP27 gene in HepG2 cells.